Organism: Homo sapiens
Type: enzyme
EC: 2.7.10.2
General function: Involved in protein kinase activity
Specific function: May function in a signal transduction pathway that is restricted to B-lymphoid cells
Domains: SH2 (PF00017), SH3_1 (PF00018), Pkinase_Tyr (PF07714)

Associated metabolites
Adenosine triphosphate; ADP

Gene Ontology
Function: protein kinase activity; adenyl nucleotide binding; adenyl ribonucleotide binding; atp binding; protein binding; nucleoside binding; kinase activity; transferase activity, transferring phosphorus-containing groups; transferase activity; purine nucleoside binding; binding; catalytic activity
Process: protein amino acid phosphorylation; phosphate metabolic process; metabolic process; cellular metabolic process; phosphorus metabolic process; phosphorylation

References
PMID 17344846, PMID 7822795, PMID 7845672

Protein: Tyrosine-protein kinase Blk (gene BLK, UniProt P51451, HMDBP01438, locus 8p23-p22); also called B lymphocyte kinase, p55-Blk